Pathway figure: Transcriptome analysis on fructose as the sole carbon source enhancing perylenequinones production of endophytic fungus Shiraia sp. Slf14
Paper: Transcriptome analysis on fructose as the sole carbon source enhancing perylenequinones production of endophytic fungus Shiraia sp. Slf14. Zhengying Liu, et al. 3 Biotech. 2020 May;10(5):190. PMC7125293, F4
Candidate Homo sapiens genes, from OCR of the figure and alias matching: ADA, DLAT, COCH, TKT, PGD

Caption: Transcriptional profiles of Shiraia sp.Slf14 in the presence of glucose or fructose. a Red represents upregulated genes, and green denotes downregulated genes in the fructose sample compared with glucose sample, “◆→” indicates gluconeogenesis, “●⇢” indicates ellipsis; b the putative biosynthetic cluster of hypocrellin A; c putative hypocrellin A biosynthesis pathway. The samples were collected from the fermentation medium with fructose or glucose as the sole carbon source at day 4. FAD FAD/FMN-dependent oxidoreductase, MFS MFS transporter, Mono FAD-dependent monooxygenase, OmefO-methytransferase, ORF open reading frame, PKS polyketide synthase, Zftf zinc finger transcription. More information about enzyme and annotations are given in Table S2
